Relations of Homo sapiens KCTD18 in Comparative Toxicogenomics Database, through Pathway Commons

KCTD18 is affected by 2,3,7,8-tetrachlorodibenzodioxine [PMID 17101203]; FR900359 [PMID 37730182]; aflatoxin B1 [PMID 19770486, 22100608]; benzo[a]pyrene [PMID 27901495]; butanal [PMID 26079696]; copper(II) sulfate [PMID 19549813]; cyclosporin A [PMID 25562108]; quinolin-8-ol [PMID 21632981]; sodium arsenite [PMID 29319823]; sunitinib [PMID 31533062]; trichostatin A [PMID 24935251]; valproic acid [PMID 23179753, 27188386, 29154799].